iRC1080: Glutamate metabolism;Arginine and proline metabolism
Organism: Chlamydomonas reinhardtii
1 reaction and 2 genes.

1. Glutamate dehydrogenase, mitochondria (GDHm), EC 1.4.1.3, 1.4.1.2, 1.4.1.4
   L-Glutamate + H2O + NAD+ -> 2-Oxoglutarate + H+ + NADH + Ammonium  (mitochondria)
   Genes: CRv4_Au5_s5_g11987_t1 or CRv4_Au5_s9_g15251_t1

Genes: CRv4_Au5_s5_g11987_t1, CRv4_Au5_s9_g15251_t1